Reaction: 2-succinylbenzoate + ATP + CoA = ADP + 2-succinylbenzoyl-CoA + phosphate
Mass and charge balanced.
Compounds:
- 2-succinylbenzoate (MNXM1212; chebi:18325), C11H8O5, charge -2, SMILES O=C([O-])CCC(=O)C1=C(C(=O)[O-])C=CC=C1
- ATP (MNXM3; chebi:30616), C10H12N5O13P3, charge -4, SMILES NC1=NC=NC2=C1N=CN2[C@@H]1O[C@H](COP(=O)([O-])OP(=O)([O-])OP(=O)([O-])[O-])[C@@H](O)[C@H]1O
- CoA (MNXM727276; chebi:57287), C21H32N7O16P3S, charge -4, SMILES CC(C)(COP(=O)([O-])OP(=O)([O-])OC[C@H]1O[C@@H](N2C=NC3=C2N=CN=C3N)[C@H](O)[C@@H]1OP(=O)([O-])[O-])[C@@H](O)C(=O)NCCC(=O)NCCS
- ADP (MNXM40333; chebi:456216), C10H12N5O10P2, charge -3, SMILES NC1=NC=NC2=C1N=CN2[C@@H]1O[C@H](COP(=O)([O-])OP(=O)([O-])[O-])[C@@H](O)[C@H]1O
- 2-succinylbenzoyl-CoA (MNXM726805; chebi:57364), C32H39N7O20P3S, charge -5, SMILES CC(C)(COP(=O)([O-])OP(=O)([O-])OC[C@H]1O[C@@H](N2C=NC3=C2N=CN=C3N)[C@H](O)[C@@H]1OP(=O)([O-])[O-])[C@@H](O)C(=O)NCCC(=O)NCCSC(=O)CCC(=O)C1=CC=CC=C1C(=O)[O-]
- phosphate (MNXM9; chebi:43474), HO4P, charge -2, SMILES [H]OP(=O)([O-])[O-]

The same reaction in each source database:
- ModelSEED: ATP + CoA + Succinylbenzoate = ADP + Phosphate + Succinylbenzoyl-CoA

Names: RXN-7614.c; o-succinylbenzoate--CoA ligase
EC numbers: 6.2.1.26 (o-succinylbenzoate--CoA ligase)
Source identifiers: ModelSEED rxn24330
MetaNetX MNXR121974
